Pathway: CTP biosynthesis via de novo pathway
Organism: Geobacter sulfurreducens (strain ATCC 51573 / DSM 12127 / PCA)

Class: Pyrimidine metabolism

Sub-pathway: UDP from UMP (UMPK route)
Step 1 of 1: Uridylate kinase, gene pyrH (GSU1919), UniProt Q74BW2, EC 2.7.4.22
  UMP + ATP = UDP + ADP [RHEA:24400]
  Regulation: Allosterically activated by GTP. Inhibited by UTP.
  Location: Cytoplasm
  Evidence for the pathway: by sequence model

Sub-pathway: CTP from UDP
Step 2 of 2: CTP synthase, gene pyrG (GSU1895), UniProt Q74BY3, EC 6.3.4.2
  UTP + L-glutamine + ATP + H2O = CTP + L-glutamate + ADP + phosphate + 2 H(+) [RHEA:26426]
  L-glutamine + H2O = L-glutamate + NH4(+) [RHEA:15889]
  UTP + NH4(+) + ATP = CTP + ADP + phosphate + 2 H(+) [RHEA:16597]
  Regulation: Allosterically activated by GTP, when glutamine is the substrate; GTP has no effect on the reaction when ammonia is the substrate. The allosteric effector GTP functions by stabilizing the protein conformation that binds the tetrahedral intermediate(s) formed during glutamine hydrolysis. Inhibited by the product CTP, via allosteric rather than competitive inhibition.
  Evidence for the pathway: by sequence model
